2-Hydroxy-4-(1-oxo-1,3-dihydro-2H-inden-2-ylidene)-but-2-enoic acid (cpd04853) in ModelSEED biochemistry

formula C13H9O4, charge -1, mass 229.0; SMILES O=C([O-])/C(O)=C/C=C1\C(=O)Cc2ccccc21; InChIKey XWPYRLHJCKHRRG-IEESQIRDSA-M

Synonyms: 2-Hydroxy-4-(2-oxo-1,3-dihydro-2H-inden-1-ylidene) but-2-enoic acid; 2-hydroxy-4-(2-oxo-1,3-dihydro-2H-inden-1-ylidene) but-2-enoate

KEGG C07718; MetaCyc 2OXO1YLIDENE

Formed in:
- O2 + 3,4-Dihydroxyfluorene => H+ + 2-Hydroxy-4-(1-oxo-1,3-dihydro-2H-inden-2-ylidene)-but-2-enoic acid (rxn03710, EC 1.13.11.-)
- Pyruvate + H+ + 2-Formyl-1-indanone => H2O + 2-Hydroxy-4-(1-oxo-1,3-dihydro-2H-inden-2-ylidene)-but-2-enoic acid (rxn03827)